Organism: Homo sapiens

Regulation collected from pathway and interaction resources:
1. E2F4 (Transcription factor E2F4) regulates transcription of [this gene product] [HTRIdb; PMID 17531812]
2. FOXP3 (Forkhead box protein P3) regulates transcription of [this gene product] [HTRIdb; PMID 20554955]

Intercellular roles and location: intracellular, transmembrane, transmembrane predicted

Target: ANKRD22
Identifier: Q5VYY1
Protein name: Ankyrin repeat domain-containing protein 22